EC 3.1.1.79: hormone-sensitive lipase

Reaction catalysed:
- a diacylglycerol + H2O = a monoacylglycerol + a fatty acid + H(+)
- a triacylglycerol + H2O = a diacylglycerol + a fatty acid + H(+)
- a monoacylglycerol + H2O = glycerol + a fatty acid + H(+)
Other names: HSL
Comments:
- This enzyme is a serine hydrolase.
- Compared with other lipases, hormone-sensitive lipase has a uniquely broad substrate specificity.
- It hydrolyzes all acylglycerols (triacylglycerol, diacylglycerol and monoacylglycerol) as well as cholesteryl esters, steroid fatty acid esters, retinyl esters and p-nitrophenyl esters.
- It exhibits a preference for the 1- or 3-ester bond of its acylglycerol substrate compared with the 2-ester bond.
- The enzyme shows little preference for the fatty acids in the triacylglycerol, although there is some increase in activity with decreasing chain length.
- The enzyme activity is increased in response to hormones that elevate intracellular levels of cAMP.
Class: Hydrolases (EC 3.-.-.-) > Acting on ester bonds (EC 3.1.-.-) > Carboxylic ester hydrolases (EC 3.1.1.-)
Rhea reactions: a triacylglycerol + H2O = a diacylglycerol + a fatty acid + H(+) (RHEA:12044); a monoacylglycerol + H2O = glycerol + a fatty acid + H(+) (RHEA:15245); a diacylglycerol + H2O = a monoacylglycerol + a fatty acid + H(+) (RHEA:32731)
Pathways recorded on its proteins:
- Glycerolipid metabolism; triacylglycerol degradation (6)

Swiss-Prot proteins (17 in 9 organisms):
- Bos taurus (Bovine): AADAC (Q0P5B7), ABHD2 (Q5EA42), LIPE (P16386)
- Danio rerio (Zebrafish) (Brachydanio rerio): abhd2a (Q802V6), abhd2b (Q05AK6)
- Homo sapiens (Human): AADAC (P22760), ABHD2 (P08910), LIPE (Q05469)
- Ictidomys tridecemlineatus (Thirteen-lined ground squirrel) (Spermophilus tridecemlineatus): LIPE (Q9R101)
- Macaca fascicularis (Crab-eating macaque) (Cynomolgus monkey): ABHD2 (Q4R2Y9)
- Mus musculus (Mouse): Aadac (Q99PG0), Abhd2 (Q9QXM0), Lipe (P54310)
- Oryctolagus cuniculus (Rabbit): AADAC (Q7M370)
- Rattus norvegicus (Rat): Aadac (Q9QZH8), Lipe (P15304)
- Sus scrofa (Pig): LIPE (Q68J42)
